A KEGG module

Reaction steps
1. (19E)-Geissoschizine => Polyneuridine aldehyde. (19E)-Geissoschizine + [Reduced NADPH---hemoprotein reductase] + Oxygen <=> Polyneuridine aldehyde + [Oxidized NADPH---hemoprotein reductase] + 2 H2O (R05829, EC 1.14.19.81, 1.14.14.-); catalysed by polyneuridine aldehyde synthase (SBE2, K27776).
2. Polyneuridine aldehyde => 16-Epivellosimine. Polyneuridine aldehyde + H2O <=> 16-Epivellosimine + CO2 + Methanol (R05825, EC 3.1.1.78); catalysed by polyneuridine-aldehyde esterase (PNAE, K08233).
3. 16-Epivellosimine => Vinorine. Acetyl-CoA + 16-Epivellosimine <=> CoA + Vinorine (R05876, EC 2.3.1.160); catalysed by vinorine synthase (K12694).
4. Vinorine => Vomilenine. Vinorine + [Reduced NADPH---hemoprotein reductase] + Oxygen <=> Vomilenine + [Oxidized NADPH---hemoprotein reductase] + H2O (R05877, EC 1.14.14.104); catalysed by vinorine hydroxylase (CYP5437, K22326).
5. Vomilenine => 1,2-Dihydrovomilenine. 1,2-Dihydrovomilenine + NADP+ <=> Vomilenine + NADPH + H+ (R05878, EC 1.5.1.32); catalysed by vomilenine reductase (VR, K27777).
6. 1,2-Dihydrovomilenine => 17-O-Acetylnorajmaline. 17-O-Acetylnorajmaline + NADP+ <=> 1,2-Dihydrovomilenine + NADPH + H+ (R05879, EC 1.3.1.73); catalysed by 1,2-dihydrovomilenine 19,20-reductase (DHVR, RR4, K27778).
7. 17-O-Acetylnorajmaline => Norajmaline. 17-O-Acetylnorajmaline + H2O <=> Norajmaline + Acetate (R05880, EC 3.1.1.80); catalysed by acetylajmaline esterase (AAE, K21026).
8. Norajmaline => Ajmaline. Norajmaline + S-Adenosyl-L-methionine <=> Ajmaline + S-Adenosyl-L-homocysteine (R05881, EC 2.1.1.392, 2.1.1.-); catalysed by norajmaline N-methyltransferase (NNMT, K27779).

Required orthologs, block by block
1. polyneuridine aldehyde synthase (SBE2, K27776)
2. polyneuridine-aldehyde esterase (PNAE, K08233)
3. vinorine synthase (K12694)
4. vinorine hydroxylase (CYP5437, K22326)
5. vomilenine reductase (VR, K27777)
6. 1,2-dihydrovomilenine 19,20-reductase (DHVR, RR4, K27778)
7. acetylajmaline esterase (AAE, K21026)
8. norajmaline N-methyltransferase (NNMT, K27779)

Logical definition
K27776 K08233 K12694 K22326 K27777 K27778 K21026 K27779

Name of this module: Ajmaline biosynthesis, geissoschizine => ajmaline
KEGG module M00979
Class: Pathway modules > Biosynthesis of other secondary metabolites > Biosynthesis of phytochemical compounds

Pathways
Indole alkaloid biosynthesis (map00901)
Metabolic pathways (map01100)
Biosynthesis of secondary metabolites (map01110)

References
Guo J et al. De novo biosynthesis of antiarrhythmic alkaloid ajmaline. Nat Commun 15:457 (2024) doi:10.1038/s41467-024-44797-z
